MNXR195595: Thymine exchange

Reaction: thymine (MNXM1369302) [side 1] = thymine (MNXM1369302) [side 2]
Mass and charge balanced. Transport between compartments.
Compounds:
- thymine (MNXM1369302; chebi:17821), C5H6N2O2, charge 0, SMILES CC1=CNC(=O)NC1=O

The same reaction in each source database:
- BiGG EX_thym_e (Thymine exchange): Thymine C5H6N2O2 [model boundary] = Thymine C5H6N2O2 [extracellular]
- BiGG THYMt (Thymine reversible transport via facilated diffusion): Thymine C5H6N2O2 [cytosol] = Thymine C5H6N2O2 [extracellular]
- BiGG THYMtex (Thymine transport via diffusion (extracellular to periplasm)): Thymine C5H6N2O2 [periplasm] = Thymine C5H6N2O2 [extracellular]
- BiGG r0921 (Postulated transport reaction): Thymine C5H6N2O2 [mitochondrion] = Thymine C5H6N2O2 [cytosol]
- MetaCyc TRANS-RXN0-524: thymine [inside] => thymine [outside]
- Rhea 71527: thymine(out) = thymine(in)
- VMH THYMt: Thymine [extracellular] => Thymine [cytosol]
- VMH r0921: Thymine [cytosol] => Thymine [mitochondrion]
